Compound: 2-Aminoethylarsonate
KEGG compound C07279
Also called: 2-Aminoethylarsonic acid

Properties:
  Formula: C2H8AsNO3
  Exact mass: 168.972
  Mol weight: 169.0114

Cross-references:
  CAS: 121769-90-2
  PubChem: 9488
  ChEBI: 1018
  NIKKAJI: J1.192.368B
